# Synaptotagmin-7 (gene SYT7, UniProt O43581, HMDBP08034, locus 11q12-q13.1); also called IPCA-7, Prostate cancer-associated protein 7, Synaptotagmin VII, SytVII

Organism: Homo sapiens
Location: Cytoplasmic vesicle; Single-pass membrane protein; secretory vesicle; synaptic vesicle membrane
General function: Involved in transporter activity
Specific function: May be involved in Ca(2+)-dependent exocytosis of secretory vesicles through Ca(2+) and phospholipid binding to the C2 domain or may serve as Ca(2+) sensors in the process of vesicular trafficking and exocytosis
Domains: C2 (PF00168)

## Associated metabolites
Calcium; Glucagon

## Gene Ontology
Component: cell part; organelle; membrane; vesicle; cytoplasmic vesicle; cytoplasmic membrane-bounded vesicle; coated vesicle; clathrin-coated vesicle; synaptic vesicle
Function: transporter activity
Process: establishment of localization; transport

## References
PMID 15489334, PMID 18187866, PMID 9615227